Organism: Serratia proteamaculans (strain 568)

Sub-pathway: D-glyceraldehyde 3-phosphate and acetaldehyde from 2-deoxy-alpha-D-ribose 1-phosphate
Step 1 of 2: Phosphopentomutase, gene deoB (Spro_0662), UniProt A8G9H8, EC 5.4.2.7
  2-deoxy-alpha-D-ribose 1-phosphate = 2-deoxy-D-ribose 5-phosphate [RHEA:27658]
  alpha-D-ribose 1-phosphate = D-ribose 5-phosphate [RHEA:18793]
  Cofactors: Mn(2+)
  Location: Cytoplasm
  Evidence for the pathway: by sequence model
Step 2 of 2: Deoxyribose-phosphate aldolase, gene deoC (Spro_0660), UniProt A8G9H6, EC 4.1.2.4
  2-deoxy-D-ribose 5-phosphate = D-glyceraldehyde 3-phosphate + acetaldehyde [RHEA:12821]
  Location: Cytoplasm
  Evidence for the pathway: by sequence model

Pathway: 2-deoxy-D-ribose 1-phosphate degradation (carbohydrate degradation) in Serratia proteamaculans (strain 568).
